5-Hydroxymethyldeoxycytidylate (cpd02480) in ModelSEED biochemistry

formula C10H14N3O8P, charge -2, mass 336.0; SMILES Nc1nc(=O)n([C@H]2C[C@H](O)[C@@H](COP(=O)([O-])[O-])O2)cc1CO; InChIKey BTIWPBKNTZFNRI-XLPZGREQSA-L

Synonyms: 2'-Deoxy-5-hydroxymethylcytidine 5'-phosphate; 2'-deoxy-5-(hydroxymethyl)-5'-O-phosphonatocytidine; 2'-deoxy-5-(hydroxymethyl)cytidine 5'-phosphate; 2'-deoxy-5-hydroxymethylcytidine 5'-phosphate; 2'-deoxy-5-hydroxymethylcytidine-5'-phosphate; 5-Hydroxymethyldeoxycytidylic acid; 5-hydroxymethyl-dCMP; 5-hydroxymethyldeoxycytidylate dianion

KEGG C03997; MetaCyc DEOXY-HYDROXYMETHYLCYTIDINE-PHOSPHATE; ChEBI 57962

Formed in:
- ADP + 2'-Deoxy-5-hydroxymethylcytidine-5'-diphosphate <=> ATP + 5-Hydroxymethyldeoxycytidylate (rxn00108, EC 2.7.4.12)
- H2O + 5-10-Methylenetetrahydrofolate + dCMP <=> Tetrahydrofolate + 5-Hydroxymethyldeoxycytidylate (rxn01223, EC 2.1.2.8)
- H2O + dCMP + METHYLENE-THF-GLU-N <=> 5-Hydroxymethyldeoxycytidylate + THF-GLU-N (rxn41931, EC 2.1.2.8)